SEED subsystem: COG2363

Functional roles, each with the reactions it catalyses.

Thiaminase II (EC 3.5.99.2) involved in salvage of thiamin pyrimidine moiety
  rxn01537: H2O + Thiamin <=> H+ + Toxopyrimidine + 4-Methyl-5--2-hydroxyethyl-thiazole
Hydroxymethylpyrimidine phosphate kinase ThiD (EC 2.7.4.7)
  rxn02484: ATP + Toxopyrimidine <=> ADP + H+ + 4-Amino-5-phosphomethyl-2-methylpyrimidine
  rxn03108: ADP + 4-Amino-2-methyl-5-diphosphomethylpyrimidine => ATP + 4-Amino-5-phosphomethyl-2-methylpyrimidine
Cysteine desulfurase (EC 2.8.1.7)
  rxn09310: ATP + L-Tyrosine + L-Cysteine + 1-deoxy-D-xylulose5-phosphate => H2O + CO2 + PPi + AMP + L-Alanine + H+ + 4-Methyl-5--2-phosphoethyl-thiazole + 4-Hydroxy-benzylalcohol
Sulfur carrier protein ThiS
  rxn09310: ATP + L-Tyrosine + L-Cysteine + 1-deoxy-D-xylulose5-phosphate => H2O + CO2 + PPi + AMP + L-Alanine + H+ + 4-Methyl-5--2-phosphoethyl-thiazole + 4-Hydroxy-benzylalcohol
Thiamine biosynthesis protein thiI
  rxn09310: ATP + L-Tyrosine + L-Cysteine + 1-deoxy-D-xylulose5-phosphate => H2O + CO2 + PPi + AMP + L-Alanine + H+ + 4-Methyl-5--2-phosphoethyl-thiazole + 4-Hydroxy-benzylalcohol
Thiazole biosynthesis protein ThiG
  rxn09310: ATP + L-Tyrosine + L-Cysteine + 1-deoxy-D-xylulose5-phosphate => H2O + CO2 + PPi + AMP + L-Alanine + H+ + 4-Methyl-5--2-phosphoethyl-thiazole + 4-Hydroxy-benzylalcohol
Thiamin-phosphate pyrophosphorylase (EC 2.5.1.3)
  rxn02305: H+ + 4-Methyl-5--2-phosphoethyl-thiazole + 4-Amino-2-methyl-5-diphosphomethylpyrimidine <=> PPi + Thiamine phosphate
Hydroxymethylpyrimidine phosphate synthase ThiC
  rxn09997: H2O + AIR <=> 0.5 O2 + Phosphate + H+ + Glycolaldehyde + Toxopyrimidine
Hydroxyethylthiazole kinase (EC 2.7.1.50)
  rxn03075: ATP + 4-Methyl-5--2-hydroxyethyl-thiazole <=> ADP + H+ + 4-Methyl-5--2-phosphoethyl-thiazole

Class: Experimental Subsystems > Plant-Prokaryote DOE project